Possible Homo sapiens genes, matched automatically to the figure's text: PLG, LAP, CTNNB1, TRPC6

Caption: TGF-β1 and Wnt/β-catenin activation in tubular damage. ROS, acids and plasmin can induce TGF-β1 detachment from LTBP and LAP. TGF-β1 induces phosphorylation to the SMAD2/3 complex, which is translocated into the nucleus by SMAD4 and exerts pro-fibrotic transcription genes through different miRNAs. The right part of the picture represents the Wnt/β-catenin pathway. Wnt ligands bind to FZD and LPR5/6, which will induce the inactivation of the “destruction complex”, leaving β-catenin unphosphorylated. Unphosphorylated β-catenin can translocate into the nucleus, bind to TCF/LEF and, subsequently, induce Wnt-dependent pro-fibrotic gene expression. Acronyms: ECM—extracellular matrix; FZD—Frizzled receptor; LAP—latency-associated peptide; LRP5/6—lipoprotein receptor-related protein 5/6; LTBP—latent TGF-β1 binding protein; miR—micro ribonucleic acid; MMP-7—matrix metalloproteinase-7; PAI-1—plasmin activator inhibitor-1; RAS—renin-angiotensin system; ROS—reactive oxygen species; SMAD—acronym for the Caenorhabditis elegans SMA, “small” worm phenotype and MAD family, “mothers against decapentaplegic” of genes in Drosophila; Snail—gene encoded a nuclear protein similar to Drosophila embryonic protein snail; TCF/LEF—T cell factor/lymphoid enhancer factor; TGF-β—transforming growth factor beta; TRPC6—transient receptor potential canonical 6; Wnt—wingless.
Paper: Pathway from Acute Kidney Injury to Chronic Kidney Disease: Molecules Involved in Renal Fibrosis. Andrei Niculae, et al. Int J Mol Sci. 2023 Sep;24(18):14019. PMC10531003, F2
Pathway figure: Pathway from Acute Kidney Injury to Chronic Kidney Disease: Molecules Involved in Renal Fibrosis
